# Adipor1-Agtr1 complex
Organism: Rattus norvegicus
Source: CORUM 5.0

Subunits:
- Adipor1
- Agtr1